Events in order:
1. Molecular initiating event: Inhibition of CYP26B1 activity [molecular level]
2. Key event: Increased all-trans retinoic acid concentration [tissue level]
3. Key event: Increased, Retinoic Acid Receptor Activation [tissue level]
4. Key event: Increased premature meiotic initiation in fetal male germ cells [cellular level]
5. Key event: Decrease (loss of) fetal male germ cells [cellular level]
6. Key event: Decrease, Sperm count [individual level]
7. Adverse outcome: decreased, Fertility [individual level]

Causal links:
- Inhibition of CYP26B1 activity leads to Increased all-trans retinoic acid concentration (adjacent)
- Increased all-trans retinoic acid concentration leads to Increased, Retinoic Acid Receptor Activation (adjacent)
- Increased, Retinoic Acid Receptor Activation leads to Increased premature meiotic initiation in fetal male germ cells (adjacent)
- Increased premature meiotic initiation in fetal male germ cells leads to Decrease (loss of) fetal male germ cells (adjacent)
- Decrease (loss of) fetal male germ cells leads to Decrease, Sperm count (adjacent)
- Decrease, Sperm count leads to decreased, Fertility (adjacent)
- Increased all-trans retinoic acid concentration leads to Increased premature meiotic initiation in fetal male germ cells (non-adjacent)

Sex: Male (high)

Name: Inhibition of CYP26B1 activity in fetal testis leading to reduced fertility
Adverse outcome pathway 400, AOP-Wiki. Short name: Inhibition CYP26B1 in fetal testis leads to reduced fertility

Regulatory relevance (decreased, Fertility):
Under REACH, information on reproductive toxicity is required for chemicals with an annual production/importation volume of 10 metric tonnes or more. Standard information requirements include a screening study on reproduction toxicity (OECD TG 421/422) at Annex VIII (10-100 t.p.a), a prenatal developmental toxicity study (OECD 414) on a first species at Annex IX (100-1000 t.p.a), and from March 2015 the OECD 443(Extended One-Generation Reproductive Toxicity Study) is reproductive toxicity requirement instead of the two generation reproductive toxicity study (OECD TG 416). If not conducted already at Annex IX, a prenatal developmental toxicity study on a second species at Annex X (≥ 1000 t.p.a.).
Under the Biocidal Products Regulation (BPR), information is also required on reproductive toxicity for active substances as part of core data set and additional data set (EU 2012, ECHA 2013). As a core data set, prenatal developmental toxicity study (EU TM B.31) in rabbits as a first species and a two-generation reproduction toxicity study (EU TM B.31) are required. OECD TG 443 (Extended One-Generation Reproductive Toxicity Study) shall be considered as an alternative approach to the multi-generation study.) According to the Classification, Labelling and Packaging (CLP) regulation (EC, 200; Annex I: 3.7.1.1): a) “reproductive toxicity” includes adverse effects on sexual function and fertility in adult males and females, as well as developmental toxicity in the offspring; b) “effects on fertility” includes adverse effects on sexual function and fertility; and c) “developmental toxicity” includes adverse effects on development of the offspring.

Known modulating factors:
Modulating Factor (MF) | Influence or Outcome | KER(s) involved
| |